# TLQP-21
Type: peptide

Targets:
1. C3a receptor (agonist; pIC50 6.9; hamster; PMID 23940034)
2. C3a receptor [C3ar1] (agonist, full agonist; mouse; PMID 36776827)
3. C3a receptor [C3AR1] (agonist, partial agonist; human; PMID 36776827)